# Talampicillin
KEGG compound C11751

Properties
  Formula: C24H23N3O6S
  Exact mass: 481.1308
  Mol weight: 481.52

Comment
  Same as: D08557

Cross-references
  CAS: 47747-56-8
  PubChem: 13916
  NIKKAJI: J9.701B
